Olfr668 (MGI:MGI:3030502)
Organism: Mus musculus
Type: Gene Ontology causal activity model

Annotated activities:
- Or52n2c acts causally upstream of or within G protein-coupled receptor signaling pathway [PMID 14611657]
- Or52n2c acts causally upstream of or within sensory perception of smell [PMID 14611657]
- Or52n2c has olfactory receptor activity [PMID 14611657]
Other statements:
- Or52n2c (located in membrane) [PMID 14611657]